Regulon: PrpR regulon
Organism: Shewanella loihica PV-4
Source: RegPrecise 3
Regulator type: Transcription factor
Regulation mode: repressor
Size: 6 genes in 2 operons
Method: comparative genomics reconstruction; positions are relative to the first gene's start codon
Biological process: Methylcitrate utilization
Effector: 2-methylcitrate
Regulator family: GntR/Others
Regulator locus tag: Shew_1819, Shew_0280
Regulog: PrpR - Shewanellaceae

Regulated operons:
- prpR. Sites: GTTGTCAACAAA at -150 (score 4.4); ATTGTTGACAAT at -54 (score 5.2). Genes: prpR (Shew_0280): Propionate catabolism operon transcriptional regulator of GntR family.
- prpR-prpB-prpC-acnD-prpF. Sites: TTTGTCGACAAT at -292 (score 5.5); TTTGTCGACAAT at -92 (score 5.5); ATTGTCGACAAC at -40 (score 5.4). Genes: prpR (Shew_1819): Propionate catabolism operon transcriptional regulator of GntR family; prpB (Shew_1820): Methylisocitrate lyase (EC 4.1.3.30); prpC (Shew_1821): 2-methylcitrate synthase (EC 2.3.3.5); acnD (Shew_1822): Aconitate hydratase, predicted 2-methylcitrate dehydratase FeS dependent (EC 4.2.1.79); prpF (Shew_1823): Aconitase accessory protein PrpF.
